# sulfate/thiosulfate transport system substrate-binding protein
KEGG ortholog K02048
Symbol: cysP

Pathways:
Sulfur metabolism (map00920)
ABC transporters (map02010)

Modules:
Sulfate-sulfur assimilation (M00616)

Functional classification:
KEGG Orthology (KO) > Brite Hierarchies > Protein families: signaling and cellular processes > Transporters
Transporters > ABC transporters, prokaryotic type > Mineral and organic ion transporters > Sulfate/thiosulfate transporter

Genes in model organisms:
Escherichia coli K-12 MG1655: cysP
Pseudomonas aeruginosa PAO1: cysP

Cross-references:
COG: COG4150
TC: 3.A.1.6.1

References:
Sirko A et al. Sulfate and thiosulfate transport in Escherichia coli K-12: nucleotide sequence and expression of the cysTWAM gene cluster. J Bacteriol 172:3351-7 (1990) PMID:2188958
Hryniewicz MM and Kredich NM. The cysP promoter of Salmonella typhimurium: characterization of two binding sites for CysB protein, studies of in vivo transcription initiation, and demonstration of the anti-inducer effects of thiosulfate. J Bacteriol 173:5876-86 (1991) PMID:1909324
Green LS et al. A region of a cyanobacterial genome required for sulfate transport. Proc Natl Acad Sci U S A 86:1949-53 (1989) PMID:2538823
